TRAIL signalling
Organism: Homo sapiens
Source: CellChatDB v2

Ligand -> receptor pairs (+ joins subunits):
TNFSF10 -> TNFRSF10A (secreted signaling; KEGG: hsa04060)

Ligand-side genes: TNFSF10 (Tumor necrosis factor ligand superfamily member 10)
Receptor genes: TNFRSF10A (Tumor necrosis factor receptor superfamily member 10A)